IDUA (iduronidase, alpha-L-)
Signalling relations curated in SPIKE. Organism: Homo sapiens.

Interacts with: MPP3 (IP) [PMID 16169070]